Text mining of the figure suggests these Homo sapiens genes: EGFR, PIK3CA, PIK3CB, PIK3CD, PIK3CG, PIK3R3, PIK3R4, PIK3R5, PIK3R6, PIK3R1, PIK3R2, AKT1, AKT2, AKT3, PCOS1, MAP2K7, MAP2K1, MAP2K2, BTC, EPHB2, MAPK1, MAPK3, JAK1, JAK2, JAK3, TYK2, SOAT1, STAT1, STAT2, STAT3, STAT4, STAT6, STAT5A, STAT5B

Caption: Figure
Paper: Betacellulin promotes tumor development and EGFR mutant lung cancer growth by stimulating the EGFR pathway and suppressing apoptosis. Suresh Chava, et al. iScience. 2022 May 20;25(5):104211. PMC9048069, GA1
Pathway figure: Betacellulin promotes tumor development and EGFR mutant lung cancer growth by stimulating the EGFR pathway and suppressing apoptosis
